MetaCyc pathway: superpathway of erythromycin biosynthesis (without sugar biosynthesis)

12 reactions in ModelSEED biochemistry, ordered through shared intermediates.

1. rxn03820 | dTDP-D-desosamine:3-O-mycarosylerythronolide-B 5-O-beta-D-desosaminyltransferase | 3-O-Mycarosylerythronolide B + dTDP-alpha-D-desosamine <=> H+ + dTDP + Erythromycin D | EC 2.4.1.278; dG'0 -4.8 +/- 0.7 kcal/mol (eQuilibrator)
2. rxn03819 | dTDP-L-mycarose:erythronolide-B 3-O-alpha-mycarosyltransferase | H+ + dTDP + 3-O-Mycarosylerythronolide B <=> dTDP-beta-L-mycarose + Erythronolide B | EC 2.4.1.-, 2.4.1.328; dG'0 4.0 +/- 0.7 kcal/mol (eQuilibrator)
3. rxn14196 | propanoyl-CoA:(2S)-methylmalonyl-CoA malonyltransferase (cyclizing) | 6 NADPH + 12 H+ + Propionyl-CoA + 6 Methylmalonyl-CoA => H2O + 6 NADP + 7 CoA + 6 CO2 + 6-Deoxyerythronolide B | EC 2.3.1.94
4. rxn23248 | 6-deoxyerythronolide B monooxygenase | NADPH + O2 + H+ + 6-Deoxyerythronolide B => H2O + NADP + Erythronolide B | EC 1.14.13.-, 1.14.13.188
5. rxn14350 | propanoyl-CoA:(2S)-methylmalonyl-CoA malonyltransferase (cyclizing) | 6 NADPH + 12 H+ + Propionyl-CoA + 6 D-methylmalonyl-CoA => H2O + 6 NADP + 7 CoA + 6 CO2 + 6-Deoxyerythronolide B | EC 2.3.1.94
6. rxn48550 | unnamed reaction | O2 + 2 H+ + 6-Deoxyerythronolide B + 2 Reduced-ferredoxins <=> H2O + Erythronolide B + 2 Oxidized-ferredoxins | EC 1.14.15.35
7. rxn03809 | S-adenosyl-L-methionine:erythromycin-C 3''-O-methyltransferase | S-Adenosyl-homocysteine + H+ + Abomacetin <=> S-Adenosyl-L-methionine + Erythromycin C | EC 2.1.1.254
8. rxn03811 | erythromycin-D,NADPH:oxygen oxidoreductase (12-hydroxylating) | Erythromycin C <=> Erythromycin D | EC 1.14.13.154
9. rxn39504 | erythromycin-D,NADPH:oxygen oxidoreductase (12-hydroxylating) | NADPH + O2 + H+ + Erythromycin D => H2O + NADP + Erythromycin C | EC 1.14.13.154
10. rxn03810 | erythromycin-B,NADPH:oxygen oxidoreductase (12-hydroxylating) | Abomacetin <=> Erythromycin B | EC 1.14.13.154
11. rxn03821 | S-adenosyl-L-methionine:erythromycin-D 3''-O-methyltransferase | S-Adenosyl-homocysteine + H+ + Erythromycin B <=> S-Adenosyl-L-methionine + Erythromycin D | EC 2.1.1.254
12. rxn39503 | erythromycin-B,NADPH:oxygen oxidoreductase (12-hydroxylating) | NADPH + O2 + H+ + Erythromycin B => H2O + NADP + Abomacetin

Classes: Macrolide Antibiotic Biosynthesis; Antibiotic Biosynthesis; Secondary Metabolite Biosynthesis

Contained in: superpathway of erythromycin biosynthesis

Contains: erythromycin A biosynthesis; erythromycin D biosynthesis